Curated chemical-gene interactions, Comparative Toxicogenomics Database
Organism: Cricetulus griseus

The compound results in decreased activity of protein:
- TRPM2 (PMID 16933200)

Interactions in context:
- the compound inhibits the reaction [Hydrogen Peroxide results in increased activity of TRPM2 protein] (PMID 16933200)

Compound: Flufenamic Acid (MeSH D005439)
